Molecular pathogenesis of Japanese encephalitis and possible therapeutic strategies
Molecular pathogenesis of Japanese encephalitis and possible therapeutic strategies. Sanjay Kumar, et al. Arch Virol. 2022 Jun 2 ;167(9):1739-1762. PMC9162114, F5

Hypothetical model of the JEV life cycle. (a) 1. Interaction of JEV with host cell receptors. 2. Entry of JEV through the endocytic pathway, which may be clathrin dependent, clathrin independent, or cholesterol dependent. 3. Once inside the host cell, JEV releases its genomic RNA into the cytosol. 4. Binding of JEV genomic RNA to the ribosome located on the ER membrane. 5. Initial translation of genomic RNA followed by polyprotein cleavage and arrangement of structural and non-structural proteins in the ER membrane, ER lumen, and cytosol as shown in Fig. . 6. Formation of the replication complex required for replication of JEV genomic RNA. 7. Packaging of the JEV genomic RNA into the viral capsid protein, forming the nucleocapsid. 8. Budding of the ER membrane carrying newly assembled virions. 9. Release of the newly assembled JEV virion through ER budding (pH 6.7). 10. The immature virion then enters into the Golgi body (pH 6.0) through the cis-Golgi network (CGN). 11. Release of JEV through the trans-Golgi network (TGN) (pH 5.7) 12. The furin protease site of prM gets exposed due to the decrease in pH, and prM is cleaved by the host furin protease. The conversion of prM into the M protein results in a rearrangement of the viral envelope proteins, which results in the maturation of JEV. 13. Mature JEV virions are released through exocytosis. (b) JEV replication complex and assembly complex. The formation of the replication complex occurs at vesicle packets, which are an extended and modified network of the ER. Non-structural proteins participate in the formation of the replication complex and replication of JEV RNA. NS1 proteins induce curvature into the ER membrane, which is required for the recruitment of other non-structural proteins (NS2, NS3, NS4, NS5). The NS3 protein, which has helicase activity, and the NS5 protein, which has RdRp activity, interact with the viral RNA and participate in replication. NS2B acts as a cofactor for the NS3 protein. NS4A and NS4B interact with NS1 and help in the formation of the viral replication complex. The assembly complex is formed by JEV structural proteins (C, prM, and E), where newly synthesized RNA is incorporated into a virion particle. (c) Proteolytic cleavage of the prM protein by furin protease is required for maturation of the virion.
